2-dehydrolubimin (cpd24535) in ModelSEED biochemistry

formula C15H22O2, charge 0, mass 234.0; SMILES C=C(C)[C@@H]1CC[C@]2(C1)[C@H](C)CC(=O)C[C@@H]2C=O; InChIKey RXSSJEZNYYKUBE-BHPKHCPMSA-N

MetaCyc CPD-4742

Formed in:
- Lubimin => 2 H+ + 2-dehydrolubimin (rxn24017)
- Lubimin + Acceptor <=> 2-dehydrolubimin + Donor-H2 (rxn46926)
Consumed in:
- 2-dehydrolubimin => 15-hydroxysolavetivone (rxn24016)